cumene hydroperoxide
Homo sapiens, Comparative Toxicogenomics Database, MeSH C007164

Cumene hydroperoxide results in increased expression of protein:
- GAPDH, HSPB1, PRDX1, PRDX2, PRDX6 (PMID 11295360)
- PTGS2 (PMID 14972014)

Interactions in context:
- CYP2C19 protein affects the oxidation of cumene hydroperoxide (PMID 17478480)
- CYP2C8 protein affects the oxidation of cumene hydroperoxide (PMID 17478480)
- CYP2C9 protein affects the oxidation of cumene hydroperoxide (PMID 17478480)
- [CYP2S1 protein co-treated with cumene hydroperoxide] results in increased oxidation of 9,10-dihydrobenzo(a)pyrene (PMID 19713358)
- [CYP2S1 protein co-treated with cumene hydroperoxide] results in increased oxidation of 9,10-Dimethyl-1,2-benzanthracene (PMID 19713358)
- [CYP2S1 protein co-treated with cumene hydroperoxide] results in increased oxidation of Aflatoxin B1 (PMID 19713358)
- [CYP2S1 protein co-treated with cumene hydroperoxide] results in increased oxidation of Benzo(a)pyrene (PMID 19713358)
- [CYP2S1 protein co-treated with cumene hydroperoxide] results in increased oxidation of benzo(a)pyrene 7,8-dihydrodiol (PMID 19713358)
- [[CYP2S1 protein co-treated with cumene hydroperoxide] results in increased oxidation of benzo(a)pyrene 7,8-dihydrodiol] which results in increased abundance of benzo(a)pyrene-7,8,9,10-tetrol (PMID 19713358)
- [[CYP2S1 protein co-treated with cumene hydroperoxide] results in increased oxidation of Benzo(a)pyrene] which results in increased abundance of benzo(a)pyrene-1,6-quinone (PMID 19713358)
- [[CYP2S1 protein co-treated with cumene hydroperoxide] results in increased oxidation of Benzo(a)pyrene] which results in increased abundance of benzo(a)pyrene-3,6-quinone (PMID 19713358)
- [[CYP2S1 protein co-treated with cumene hydroperoxide] results in increased oxidation of Benzo(a)pyrene] which results in increased abundance of benzo(a)pyrene-6,12-quinone (PMID 19713358)
- [CYP2S1 protein co-treated with cumene hydroperoxide] results in increased oxidation of Tretinoin (PMID 19713358)
- GPX1 protein results in decreased susceptibility to cumene hydroperoxide (PMID 1740415, 1939125)
- GPX1 protein results in increased reduction of cumene hydroperoxide (PMID 8428933)
- GPX2 protein results in increased reduction of cumene hydroperoxide (PMID 8428933)
- GSTA1 protein results in increased metabolism of cumene hydroperoxide (PMID 1985777)
- GSTA2 protein polymorphism results in decreased metabolism of cumene hydroperoxide (PMID 15077012, 15128049)
- GSTA2 protein results in increased metabolism of cumene hydroperoxide (PMID 3138230)
- GSTM3 protein polymorphism results in decreased metabolism of cumene hydroperoxide (PMID 15247628)
- GSTM3 protein polymorphism results in increased metabolism of cumene hydroperoxide (PMID 15247628)
- GSTP1 protein results in increased metabolism of cumene hydroperoxide (PMID 2747627)
- GSTT1 protein affects the oxidation of cumene hydroperoxide (PMID 19664997)
- GSTZ1 protein affects the metabolism of cumene hydroperoxide (PMID 9396740)
- Buthionine Sulfoximine inhibits the reaction [[KEAP1 gene mutant form results in increased activity of NFE2L2] which results in decreased susceptibility to cumene hydroperoxide] (PMID 19608619)
- [KEAP1 gene mutant form results in increased activity of NFE2L2] which results in decreased susceptibility to cumene hydroperoxide (PMID 19608619)
- MB protein mutant form affects the metabolism of cumene hydroperoxide (PMID 8855949)
- NFE2L2 gene mutant form results in increased susceptibility to cumene hydroperoxide (PMID 19608619)
- [cumene hydroperoxide results in increased expression of PTGS2 protein] which results in increased abundance of Dinoprostone (PMID 14972014)
- N-(2-cyclohexyloxy-4-nitrophenyl)methanesulfonamide inhibits the reaction [cumene hydroperoxide results in increased expression of PTGS2 protein] (PMID 14972014)

Effects on cell and tissue processes:
- cumene hydroperoxide results in increased cellular lipid catabolic process, in Lymphocytes (PMID 24717679)
- cumene hydroperoxide results in increased lipid catabolic process, in Monocytes, Cell Line, Tumor (PMID 28512001)
- cumene hydroperoxide results in increased response to oxidative stress, in Erythrocytes (PMID 9626573)
- Melatonin promotes the reaction [cumene hydroperoxide results in increased response to oxidative stress], in Erythrocytes (PMID 9626573)
- [2-acetylamino-3-(4-(2-acetylamino-2-carboxyethylsulfanylthiocarbonylamino)phenylthiocarbamoylsulfanyl)propionic acid results in decreased xenobiotic catabolic process] which results in decreased metabolism of and results in increased susceptibility to cumene hydroperoxide, in Neuroglia, Cell Line, Tumor (PMID 28461233)
